Ortholog: Arf-GAP domain and FG repeats-containing protein 1
KEGG ortholog K15044
Symbol: AGFG1

Functional classification:
- KEGG Orthology (KO) > Brite Hierarchies > Protein families: genetic information processing > Messenger RNA biogenesis
- KEGG Orthology (KO) > Brite Hierarchies > Protein families: genetic information processing > Membrane trafficking
- Messenger RNA biogenesis > Eukaryotic type > mRNA surveillance and transport factors > Factors involved in mRNA localization > Trans-acting binding proteins
- Membrane trafficking > Endocytosis > Clathrin-mediated endocytosis > Others

Genes in model organisms:
- Homo sapiens (human): AGFG1
- Mus musculus (house mouse): Agfg1
- Drosophila melanogaster (fruit fly): drongo
- Rattus norvegicus (rat): Agfg1
- Danio rerio (zebrafish): agfg1a, agfg1b

References:
- Bogerd HP et al. Identification of a novel cellular cofactor for the Rev/Rex class of retroviral regulatory proteins. Cell 82:485-94 (1995) PMID:7634337
- Fridell RA et al. Nuclear export of late HIV-1 mRNAs occurs via a cellular protein export pathway. Proc Natl Acad Sci U S A 93:4421-4 (1996) PMID:8633082
- Doria M et al. The eps15 homology (EH) domain-based interaction between eps15 and hrb connects the molecular machinery of endocytosis to that of nucleocytosolic transport. J Cell Biol 147:1379-84 (1999) doi:10.1083/jcb.147.7.1379
